MNXR194774: xylan 1,4-beta-xylosidase

Reaction: Xylohexaose (MNXM1133012) + H2O (WATER) = Xylopentaose (MNXM1137194) + beta-D-xylose (MNXM5071)
Not balanced or not checked.
Compounds:
- Xylohexaose (MNXM1133012; sabiorkM:31432), C30H50O25, charge 0, SMILES O=C[C@H](O)[C@@H](O)[C@@H](CO)O[C@@H]1OC[C@@H](O[C@@H]2OC[C@@H](O[C@@H]3OC[C@@H](O[C@@H]4OC[C@@H](O[C@@H]5OC[C@@H](O)[C@H](O)[C@H]5O)[C@H](O)[C@H]4O)[C@H](O)[C@H]3O)[C@H](O)[C@H]2O)[C@H](O)[C@H]1O
- H2O (WATER; mnx:WATER), H2O, charge 0, SMILES [H]O[H]
- Xylopentaose (MNXM1137194; sabiorkM:31431)
- beta-D-xylose (MNXM5071; chebi:28161), C5H10O5, charge 0, SMILES O[C@@H]1[C@@H](O)[C@H](O)OC[C@H]1O
EC numbers: 3.2.1.37 (xylan 1,4-beta-xylosidase)

The same reaction in each source database:
- SABIO-RK 15312: H2O + Xylohexaose = beta-D-Xylose + Xylopentaose
